UMP biosynthesis via salvage pathway in Burkholderia lata (strain ATCC 17760 / DSM 23089 / LMG 22485 / NCIMB 9086 / R18194 / 383)

Class: Pyrimidine metabolism

Sub-pathway: UMP from uracil
Step 1 of 1: Uracil phosphoribosyltransferase, gene upp (Bcep18194_A5620), UniProt Q39EA2, EC 2.4.2.9
  UMP + diphosphate = 5-phospho-alpha-D-ribose 1-diphosphate + uracil [RHEA:13017]
  Cofactors: Mg(2+)
  Regulation: Allosterically activated by GTP.
  Function: Catalyzes the conversion of uracil and 5-phospho-alpha-D-ribose 1-diphosphate (PRPP) to UMP and diphosphate.
  Evidence for the pathway: by sequence model
